blc (ZFIN:ZDB-GENE-070117-2388)
Organism: Danio rerio
Type: Gene Ontology causal activity model

Annotated activities:
- ZDB-GENE-070117-2388 acts causally upstream of or within developmental pigmentation [mutant phenotype: PMID 9007256]